Organism: Homo sapiens
Source: CollecTRI2
Regulator class: other regulator or complex
Content: signed links from curated resources and from text mining of abstracts (ExTRI2); counts in brackets are statements of an increase or a decrease

Activated targets (3):
- KRT17 (keratin 17): SIGNOR (2 up, 0 down); PMID 21796151
- KLF3 (KLF transcription factor 3): SIGNOR (4 up, 0 down); PMID 23332504
- KLF2 (KLF transcription factor 2): SIGNOR (4 up, 0 down); PMID 23332504

Repressed targets (1):
- KLF15 (KLF transcription factor 15): SIGNOR (0 up, 3 down); PMID 23332504

Regulator: IL17A (interleukin 17A)
